iRC1080: Pyruvate metabolism;Glyoxylate metabolism
Organism: Chlamydomonas reinhardtii
3 reactions and 11 genes.

reaction | equation | compartment | EC | gene rule | PMID
(FeFe)-hydrogenase, chloroplast | 2 Reduced ferredoxin ⇌ 2 Oxidized ferredoxin + Hydrogen + 2 H+ | chloroplast | 1.12.99.-, 1.12.7.2 | (CRv4_Au5_s3_g11137_t1 and CRv4_Au5_s16_g6229_t1) or (CRv4_Au5_s3_g11137_t1 and CRv4_Au5_s17_g7064_t1) or (CRv4_Au5_s3_g11137_t1 and CRv4_Au5_s3_g10824_t1) or (CRv4_Au5_s3_g11137_t1 and CRv4_Au5_s6_g13523_t1) or (CRv4_Au5_s3_g11137_t1 and CRv4_Au5_s7_g14133_t1) or (CRv4_Au5_s9_g15404_t1 and CRv4_Au5_s16_g6229_t1) or (CRv4_Au5_s9_g15404_t1 and CRv4_Au5_s17_g7064_t1) or (CRv4_Au5_s9_g15404_t1 and CRv4_Au5_s3_g10824_t1) or (CRv4_Au5_s9_g15404_t1 and CRv4_Au5_s6_g13523_t1) or (CRv4_Au5_s9_g15404_t1 and CRv4_Au5_s7_g14133_t1) | -
(FeFe)-hydrogenase, cytoplasm | 2 Reduced ferredoxin ⇌ 2 Oxidized ferredoxin + Hydrogen + 2 H+ | cytosol | 1.12.99.-, 1.12.7.2 | (CRv4_Au5_s3_g11137_t1 and CRv4_Au5_s1_g1092_t1) or (CRv4_Au5_s3_g11137_t1 and CRv4_Au5_s12_g2838_t1) or (CRv4_Au5_s3_g11137_t1 and CRv4_Au5_s6_g13230_t1) or (CRv4_Au5_s9_g15404_t1 and CRv4_Au5_s1_g1092_t1) or (CRv4_Au5_s9_g15404_t1 and CRv4_Au5_s12_g2838_t1) or (CRv4_Au5_s9_g15404_t1 and CRv4_Au5_s6_g13230_t1) | -
(FeFe)-hydrogenase, mitochondria | 2 Reduced ferredoxin ⇌ 2 Oxidized ferredoxin + Hydrogen + 2 H+ | mitochondria | 1.12.99.-, 1.12.7.2 | (CRv4_Au5_s3_g11137_t1 and CRv4_Au5_s12_g4262_t1) or (CRv4_Au5_s9_g15404_t1 and CRv4_Au5_s12_g4262_t1) | -